dalcochinin biosynthesis

Source: MetaCyc pathway diagram

Identifier: PWY-5821

Processes:
1. unknown isoflavone => dalcochinin-8'-O-β-glucoside
2. H2O + dalcochinin-8'-O-β-glucoside => D-glucopyranose + dalcochinin
   catalysed by: BGLU1 (inhibited by D-glucono-1,5-lactone, p-chloromercuribenzoate, mercuric chloride)
